Organism: Homo sapiens

Receptors in cell-cell communication lists:
1. ADRB2 (Beta-2 adrenergic receptor): listed by Cellinker (via LIANA)

Ligand: GRK5
Protein name: G protein-coupled receptor kinase 5